PMID:30188326_LN_human_enabled by TMTC4 Hsap
Organism: Homo sapiens
Type: Gene Ontology causal activity model
Gene products: ATP2A2, CANX, TMTC4

Activities:
1. protein binding, enabled by TMTC4 [physical interaction: PMID 30188326]
2. protein binding, enabled by CANX [physical interaction: PMID 30188326]
3. protein binding, enabled by ATP2A2 [physical interaction: PMID 30188326]